3,4-Dichloro-N-methyl-N-(2-(1-pyrrolidinyl)-cyclohexyl)-benzeneacetamide, (trans)-Isomer
Macaca mulatta, Comparative Toxicogenomics Database, MeSH D019900

3,4-Dichloro-N-methyl-N-(2-(1-pyrrolidinyl)-cyclohexyl)-benzeneacetamide, (trans)-Isomer binds to protein:
- OPRK1 (PMID 10087027)

3,4-Dichloro-N-methyl-N-(2-(1-pyrrolidinyl)-cyclohexyl)-benzeneacetamide, (trans)-Isomer results in increased activity of protein:
- OPRK1 (PMID 26937020)

Effects on cell and tissue processes:
- 3,4-Dichloro-N-methyl-N-(2-(1-pyrrolidinyl)-cyclohexyl)-benzeneacetamide, (trans)-Isomer results in decreased behavioral response to pain, in Tail (PMID 26937020)
